Dusp12 (MGI:MGI:1890614)
Organism: Mus musculus
Type: Gene Ontology causal activity model

Annotated activities:
- Dusp12 has protein tyrosine/serine/threonine phosphatase activity [PMID 11432789]